hsa-miR-4536-3p
Homo sapiens, miRTarBase

Content: experimentally tested microRNA to target interactions; genes are those of the organism named

Weak evidence from HITS-CLIP, PMID 21572407 (1):
CRPPA

Weak evidence from HITS-CLIP, PMID 22927820 (1):
- HNRNPU (heterogeneous nuclear ribonucleoprotein U)

Weak evidence from HITS-CLIP, PMID 23706177 (1):
- ZNF431 (zinc finger protein 431)

Weak evidence from HITS-CLIP, PMID 23824327 (3):
NACC2, STX1B, THAP2

Weak evidence from HITS-CLIP, PMID 24906430 (1):
NSUN3

Weak evidence from HITS-CLIP, PMID 27418678 (1):
ISY1

Weak evidence from PAR-CLIP, HITS-CLIP, PMID 21572407 (1):
DBN1

Weak evidence from PAR-CLIP, PMID 22012620 (1):
- USP1 (ubiquitin specific peptidase 1)

Weak evidence from PAR-CLIP, PMID 23446348 (2):
- NUP42 (nucleoporin 42)
- PFKP (phosphofructokinase, platelet)

Weak evidence from PAR-CLIP, PMID 23592263 (1):
- EFHD2 (EF-hand domain family member D2)
